UGT inducer
KEGG drug group DG03195

Class:
- Metabolizing enzyme inducer

Members:
- Rifampicin
- D00211  Rifampin (USP); Rifampicin (JP18/INN)  <JP/US>
- D08479  Rifampicin sodium
